Reaction: GDP (MNXM1103285) + 1-4-beta-D-Glucan (MNXM733744) = CELLULOSE (MNXM497080) + GDP-alpha-D-glucose (MNXM731345)
Not balanced or not checked.

The same reaction in each source database:
- ModelSEED: GDP-glucose + CELLULOSE = GDP + 1-4-beta-D-Glucan

Names: cellulose synthase (guanosine diphosphate-forming); CELLULOSE-SYNTHASE-GDP-FORMING-RXN.c; GDP-glucose:(1->4)-beta-D-glucan 4-beta-D-glucosyltransferase; GDP-glucose:1,4-beta-D-glucan 4-beta-D-glucosyltransferase; cellulose synthase (GDP-forming); cellulose synthetase; guanosine diphosphoglucose-1,4-beta-glucan glucosyltransferase; guanosine diphosphoglucose-cellulose glucosyltransferase; CELLULOSE-SYNTHASE-GDP-FORMING-RXN.e
EC numbers: 2.4.1.29 (cellulose synthase (GDP-forming))
Source identifiers: ModelSEED rxn19280, ModelSEED rxn38061
MetaNetX MNXR175351
